Organism: Homo sapiens
Source: DisGeNet, disease

Members (5):
- COLEC11, KRT14, MASP1, MITF, MPV17

Category: Schamberg Disease